# Chlorprothixene
KEGG drug group DG00894

Class
Neuropsychiatric agent
DG01478  Dopamine antagonist

Members
D00790  Chlorprothixene (JAN/USAN/INN)
D02162  Chlorprothixene hydrochloride (JAN)
D07686  Chlorprothixene acetate
D07687  Chlorprothixene citrate

Comment
ATC code: N05AF03
